Protein: dhkA
Organism: Dictyostelium discoideum
Source: Gene Ontology annotations (dictyBase)
Regulator gene: DDB_G0280961, HisK family protein kinase

Targets (1):
- dhkA (Q54U87), HisK family protein kinase: target of transmembrane receptor histidine kinase activity, mutant phenotype, PMID 10373524
